The Membrane Mg2+ Transporter (MMgT) Family (TC 1.A.67)
=======================================================

Transporter Classification Database family. Class 1: Channels/Pores; subclass 1.A: α-Type Channels.

Magnesium is an essential metal, but few selective transporters have been identified at the molecular level. Microarray analysis was used to identify two similar transcripts that are upregulated with low extracellular Mg2+. The corresponding cDNAs encode proteins of 131 (MMgT1) and 123 (MMgT2) amino acids with two predicted transmembrane domains (TMDs). When expressed in Xenopus oocytes, MMgT1 and MMgT2 mediate Mg2+ transport. Uptake is saturable with Michaelis constants of 1.5mM and 0.6mM, respectively. MMgT1-HA and MMgT2-V5 fusion proteins reside in the Golgi complex and post-Golgi vesicles but in separate populations of post-Golgi vesicles. MMgT1 and MMgT2 mRNA increased in kidney epithelial cells cultured in low magnesium media. With the increase in transcripts there was an apparent increase in MMgT1 and MMgT2 protein in the Golgi and post-Golgi vesicles. Thus, MMgT proteins provide regulated pathways for Mg2+ transport in the Golgi and post-Golgi organelles of epithelial-derived cells (Goytain and Quamme, 2007).

Most homologues are ~100-130aas in length. They have 2 TMSs, and are found in all types of eukaryotes. Because there are only 2TMSs, these proteins are presumed to form oligomeric channels (Saier, 2003).

The transport reaction catalyzed by MMgT homologues is:

Mg2+ (out) Mg2+ (in)